A biochemical reaction

[Equation]
(S)-2-Acetolactate + CO2 <=> 2 Pyruvate

[Compounds]
* CO2 (C00011, CO2)
* Pyruvate (C00022, C3H4O3)
* (S)-2-Acetolactate (C06010, C5H8O4)

[Substrate-product pairs]
* Pyruvate / (S)-2-Acetolactate (RC00106)

[Pathways]
* Valine, leucine and isoleucine biosynthesis (map00290)
* Butanoate metabolism (map00650)
* C5-Branched dibasic acid metabolism (map00660)
* Pantothenate and CoA biosynthesis (map00770)
* Metabolic pathways (map01100)
* Biosynthesis of secondary metabolites (map01110)
* 2-Oxocarboxylic acid metabolism (map01210)
* Biosynthesis of amino acids (map01230)

[Modules]
* Valine/isoleucine biosynthesis, pyruvate => valine / 2-oxobutanoate => isoleucine (M00019)

The reaction described above: pyruvate:pyruvate acetaldehydetransferase (decarboxylating)
KEGG reaction R00226
Also called: (S)-2-acetolactate pyruvate-lyase (carboxylating)

[Enzymes]
* 4.1.3.19 Transferred to (EC 2.2.1.6)

[Orthologs]
* acetolactate synthase I/II/III large subunit (ilvB, ilvG, K01652): budding yeast ILV2; Arabidopsis CSR1; E. coli ilvI, ilvB
* acetolactate synthase I/III small subunit (ilvH, ilvN, K01653): budding yeast ILV6; Arabidopsis AT2G31810, VAT1; E. coli ilvH, ilvN
* acetolactate synthase II small subunit (ilvM, K11258): E. coli ilvM

[Comment]
* TPP-dependent enzymatic reaction (R00014+R04672)

[Cross-references]
* RHEA: 25252
